Compound: Prednisolone tebutate
KEGG compound C08182
Also called: Prednisolone butyl acetete

[Properties]
- Formula: C27H38O6
- Exact mass: 458.2668
- Mol weight: 458.59

[Comment]
- Same as: D00982

[Cross-references]
- CAS: 7681-14-3
- PubChem: 10382
- ChEBI: 8381
- NIKKAJI: J8.959A
